bisphenol A (part 1 of 7)
Danio rerio, Comparative Toxicogenomics Database, MeSH C006780

Bisphenol A affects the expression of mRNA:
- aacs, aagab, aanat1, aars1, aatf, abat, abca12, abcb10, abcb6a, abcb7, abcb9, abce1, abcf1, abcg1, abhd12, abhd17b, abhd17c, abhd2a, abhd3, abi1a, abracl, abraxas1, acaa1, acaa2, acad11, acad8, acadl, acadm, acadvl, acap3b, acat1, acat2, acbd3, acbd5a, acd, acin1b, aclya, aclyb, aco2, acot11a, acot13, acot9.1, acp1, acp6, acsf2, acsl3b, acsl4b, acss2, acta1b, actn4, actr10, actr1b, actr3, actr8, acvr1ba, acvr1l, acvr2ba, acvrl1, acy1, ada2a, mapda, adam10b, adam17b, adam9a, adar, adat2, adcyap1a, add3a, adh8b, adhfe1, adipoqb, adipor1a, adipor1b, adka, adkb, adnp2a, adnp2b, adora2aa, adora2b, adprs, adsl, adss2l, aebp2, afap1l1a, afap1l1b, afg1lb, afmid, aga, agbl5, agfg1a, agfg1b, agla, agpat3, ahctf1, ahcy, ahcyl2b, ahnak, ahsa1b, aida, aifm1, aimp1a, aip, ak2, ak5l, akap1b, akirin1, akr1a1b, akr1b1.1, akt1s1, akt3a, aktip, alad, alas1, aldh16a1, aldh18a1, aldh1a2, aldh3b1, aldh6a1, aldh9a1b, aldoaa, alg1, alg12, alg14, alg2, alg3, alg5, alg6, alg9, alkbh5, alkbh7, alpk2, als2a, alyref, amn1, ampd3b, amt, anapc11, anapc5, and2, angel2, ankdd1a, ankfy1, ankha, ankle2, ankrd10a, ankrd13a, ankrd13c, ankrd46b, ankrd49, ano5b (PMID 21786754)
- anp32a, anp32b, anp32e, anxa2a, anxa3b, anxa5b, ap1s3b, ap2a1, ap2b1, ap2m1a, ap3d1, ap3m1, ap3m2, ap3s2, ap4m1, apbb1ip, apeh1, apex1, aph1b, apmap, apoeb, appb, appbp2, aqp3a, aqp7, ar, araf, arcn1a, arcn1b, arf1, arf2a, arf4b, arf5, arf6a, arfgap3, arfip2a, arfip2b, arg1, arg2, arhgap1, arhgap12b, arhgap21b, arhgap24, arhgap28, arhgap29b, arhgap4a, arhgdia, arhgdig, arhgef2a, arhgef7a, arhgef7b, arih1, arih1l, arl13b, arl2, arl4aa, arl4cb, arl5a, arl5c, arl6, arl6ip4, arl6ip5b, arl8bb, armc1l, arnt2, arpc1a, arpc2, arpc3, arpc4, arpc4l, arpc5b, arpc5lb, arpp19b, arrb2a, arrb2b, arrdc1a, arrdc3b, asap2b, asb12a, asb15b, asb2a.1, asb8, ascc2, asf1ba, ash1l, ash2l, asic1a, asl, asmtl, asns, aspg, asphd2, asrgl1, atad1a, atad1b, atad5b, atcaya, atf7ip, atg10, atg13, atg5, atic, atl3, atn1, atoh8, atosa, atp13a1, atp13a2, atp1a1a.1, atp1b1b, atp1b2b, atp1b3a, atp1b3b, atp2a1l, atp2b1a, atp2b4, atp5pd, atp6ap1b, atp6ap2, atp6v0a1a, atp6v0d1, atp6v1aa, atp6v1b2a, atp6v1c1a, atp6v1c1b, atp6v1f, atp6v1g1, atp6v1h, atp8a1, atpaf1, atpsckmt, atr, atrip, atrn, atxn3, atxn7l2a, atxn7l2b, aurka, avpr1ab, axin1, axin2, azin1a, azin1b, b3gnt2l, b3gnt5b, b4galt6, b9d1, b9d2, BA2, badb (PMID 21786754)
- bag1, bag2, bag3, bag4, bag5, bag6, baiap2a, baiap2l1a, bap1, barhl2, barx1, baxa, baxb, bbox1, bbs1, bbs10, bbs4, bbs7, bcap31, bcas3, bcat2, bckdk, bcl11aa, bcl2l1, bcl2l10, bcl6ab, bcl7ba, bcl7bb, bcl9, bcl9l, bcs1l, becn1, bet1l, bhlhe41, bin1b, bin2b, blcap, bloc1s4, bloc1s6, bltp3b, blvrb, blzf1, bmal1b, bmal2, bmf1, bmi1a, bmi1b, bmp15, bmp1a, bmp1b, bmp2a, bmp7b, bmpr1aa, bmpr1ba, bmpr2a, bms1, bod1, bokb, borcs5, bpnt1, bpnt2, brd1a, brd3a, brd3b, brd4, brd7, brd8b, brd9, bsg, btaf1, btbd10a, btbd10b, BTBD2, btbd6b, btbd9, btc, btd, btg4, btr16, btr29, bud23, bud31, bysl, bzw1a, bzw1b, c1d, c1galt1lb, c1qb, c1qc, amacr, miso1, c8a, cab39l, cables1, cabp1a, cacybp, cadm4, cadps2, calcoco1a, calcoco2, calhm5.1, calm1a, calm3a, calm3b, calr, calr3b, calub, camk1db, camk2d2, camkvl, camsap1a, camsap1b, cand1, cant1b, canx, capn7, capns1a, capns1b, capza1a, capza1b, capzb, card9, carf, carm1, carmil2, cars1, casd1, casp2, casp3a, casp3b, casp6b.1, casp8, casp9, casq1b, cast, castor1, casz1, cat, cax1, cbr1, cbx1a, cbx2, cbx3a, cbx4, cbx5, cbx8a, dnaaf19, ccdc12, ccdc120b, ccdc124 (PMID 21786754)
- ccdc126, ccdc146, ccdc22, ccdc25, ccdc28b, ccdc47, ccdc69, ccdc6a, ccdc80, ccdc82, ccm2, ccna1, ccna2, ccnb1, ccng1, ccni, ccnl1b, ccnq, ccnt2b, ccr9a, cct3, cct5, cct6a, cct7, cct8, ccz1, cd151, cd151l, cd2bp2, CD4, cd81a, cd82b, cd8a, cd99, cd9b, cdc123, cdc14b, cdc20, cdc23, cdc34a, cdc37, cdc42bpb, CDC42EP1, cdc42ep2, cdc42ep3, cdc42se1, cdc5l, cdc7, cdc73, cdca5, cdca7l, cdh10a, cdh5, cdipt, cdk10, cdk11b, cdk13, cdk2, cdk5, cdk5rap3, cdk7, cdkal1, cdkn1bb, cdr2l, cebpb, cebpg, celf1, celf2, celf3a, cemip2, cenpl, cenpn, cep128, cep152, cep41, cep43, cep55l, cep63, cep68, cep76, cep85l, cerk, cers4a, cers5, cetn3, cfap298, cfl1, cflara, chac1, chaf1a, chchd2, chchd4a, chchd7, chek1, chek2, cherp, chfr, chia.2, chkb, chmp1a, chmp3, chmp4bb, chmp4c, chn1, chp2, chrna6, chst10, chst14, chtf18, chtopa, churc1, ciapin1, cib1, cirbpb, cisha, cited2, ciz1b, ckba, ckmt1, clasp2, clasrp, clcn7, cldn12, cldn2, cldne, cldng, cldni, clgn, clic3, clic4, clint1a, clk4b, cln3, cln6a, clns1a, clpp, clptm1, clptm1l, clstn1, clta, cltca, clybl, cmc2, cmpk1, cmtm4, cmtr1, cmtr2, cnbpb, cnbpa, cnep1r1 (PMID 21786754)
- cnih1, cnn3a, cnn3b, cnot10, cnot3b, cnot6a, cnot8, cnot9, cnppd1, cnpy1, cnpy3, cntn1a, coa5, coasy, coch, cog2, cog3, cog5, cog7, cog8, coil, col10a1a, col18a1a, col1a1a, col1a2, col4a2, col4a3, col6a1, commd1, commd2, commd3, commd4, cop1, copa, copb1, copb2, copg2, cops2, cops3, cops4, cops5, cops6, cops7a, cops8, copz1, coq10b, coq3, coq9, coro1b, coro1ca, coro7, cotl1, cox15, cox17, cox4i1, cox6b2, cox7a2a, cox7a2l, cox7c, cpeb1b, cpox, cpsf2, cpsf3, cpsf4, cpsf6, cpt1b, cpvl, crabp1b, cracr2b, cradd, crata, cratb, crb3b, crbn, creb1a, creb1b, crebl2, crhbp, crlf3, crnkl1, crsp7, crtap, cry1b, cry3a, cry3b, cry4, crygn1, cryzl1, cse1l, csk, csmd2, csnk1a1, csnk1da, csnk1db, csnk1e, csnk1g2a, csnk2a1, csnk2a2b, csnk2b, cstf1, cstf3, ctbp1, ctbp2a, ctdnep1a, ctdsp1, ctdspl2a, ctdspl2b, ctdspla, ctdsplb, cth1, ctnna2, ctnnb1, ctnnbip1, ctr9, ctsd, ctsh, ctsll, ctss1, ctss2.1, ctss2.2, cttn, cttnl, ctu2, cuedc1b, cul1a, cul1b, cul3a, cul4a, cul4b, cwc22, cwc25, cwf19l1, cwf19l2, cxxc1b, cyb5r1, cyb5r3, cyba, cybrd1, cyc1, cycsb, cyfip1, cyfip2, cyp17a1, cyp19a1a, cyp19a1b, cyp1a, cyp24a1, cyp26b1, cyp2ad3, cyp2n13 (PMID 21786754)
- cyp2p9, cyp2r1, cyp3c4, cyp4f3, cyp51a1, cyp8b1.3, cyth1a, d2hgdh, daam1a, dab2, dachb, dachc, dad1, dag1, dap, dap3, daxx, dazap2, dazl, dbf4, dbx1b, dcaf11, dcaf13, dcaf6, dcaf7, dclre1b, dcp2, dcst1, dctn1a, dctn2, dctn3, dctn5, dcun1d1, dcun1d5, ddah2, ddc, asap3, ddi2, ddit3, ddost, ddrgk1, ddt, ddx19b, ddx21, ddx23, ddx27, ddx28, ddx39aa, ddx39b, ddx3xa, ddx3xb, ddx42, ddx49, ddx5, ddx51, ddx55, ddx56, ddx59, ddx6, dedd2, def8, defbl3, degs2, dennd10, dennd2b, dennd2db, dennd5b, dennd6b, denr, dera, derl1, derl2, desi2, det1, dexi, dffa, dgat2, dgcr8, dhcr7, dhps, dhrs11a, dhrs11b.1, dhrs12, dhrs13a.3, dhrs7, dhrs9, dhx15, dhx34, dhx38, dicer1, dido1, dipk1aa, dipk1b, dis3l, disp1, dlat, dlg2, dlg3, dlst, dlx1a, dlx2a, dmap1, dmtf1, dnaaf1, dnaaf10, dnaja2a, dnaja3b, dnajb11, dnajb12a, dnajb1b, dnajb6b, dnajc1, dnajc10, DNAJC11, dnajc18, dnajc21, dnajc5aa, dnajc5ga, dnajc7, dnajc9, DNASE1L3, dnm1l, dnmt3bb.1, dnmt3bb.3, dnpep, dock7, dok4, dok6, dpcd, dpf2l, dph2, dph5, dpm1, dpm3, dpp3, dpp6b, dpp7, dr1, drap1, drd2a, drd4-rs, drg1, drg2, drosha, dscc1, dstyk, dtl, dtnba, dtnbp1a, dtnbp1b (PMID 21786754)
- dtwd1, dtymk, dus1l, dusp1, dusp22a, dusp22b, dync2i2, dynlrb1, dynlt3, dyrk1ab, dyrk2, dytn, e2f4, e2f5, e4f1, eaf1, eaf2, eapp, ebi3, ebna1bp2, ebp, ecd, ech1, eci1, ecsit, ect2, edc3, edc4, edem2, edf1, ednraa, eef1akmt1, EEF1D, eef1da, eef1db, eeig1b, efemp2b, efhc2, efhd1, efna1a, efna5a, efnb1, efnb3b, eftud2, egfra, egln1b, ehd1b, ehhadh, eif1axb, eif1b, eif2ak1, eif2b1, eif2b2, eif2b4, eif2b5, eif2d, eif2s1b, eif2s3, eif3ba, eif3c, eif3ea, eif3eb, eif3ja, eif3jb, eif3m, eif4a1a, eif4a1b, eif4a3, eif4e1c, eif4e2rs1, eif4ea, eif4eb, eif4ebp3l, eif4enif1, eif4g2a, eif4g2b, EIF4G3, eif4h, eif5a, eif5a2, eif6, eipr1, elac1, elavl1a, elavl2, elf1, elf2a, elf2b, ell, ell2, elmod2, eloca, elocb, elovl1a, elovl1b, elovl2, elovl5, elovl7a, elp1, elp2, elp3, elp4, emc2, emc3, emc6, eme1, eml2, emx1, enah, enkur, eno1a, eno2, enoph1, enpp6, entpd4, entpd6, eomesa, epas1b, epb41l3b, epb41l5, epc1a, epd, ephb2b, ephx1, ephx2, ephx5, epn1a, eps8l3b, eral1, erc1b, ercc2, ercc4, ercc5, ercc6l, erf, erfl3, erg, ergic3, erlec1, erp44, errfi1a, esco2, esr2a, ess2, esyt1b, esyt3, etf1b, etfa, etfb, ethe1, ets1, etv1 (PMID 21786754)
- etv5b, eva1ba, evla, ewsr1b, exoc2, exoc3, exoc5, exoc7, exosc10, exosc9, ext1a, ext1b, extl2, eya1, eya2, eya4, ezh2, ezrb, f11r.1, f2rl1.1, f3b, f5, fabp4a, eeig2b, fam107b, fam110b, fam114a1, timcc, fam151b, fam177a1a, entrep2, entrep1, fam193b, fam20b, fam217ba, fam219aa, fam32a, fam3c, cyriba, cyribb, fam50a, fam53b, fam76b, fam8a1b, fam91a1, tslig3b, fan1, fancc, fancd2, fancg, fancl, far1, farsb, fastk, fastkd3, fbl, fbln5, fbxl14a, fbxl2, fbxl3a, fbxo11b, fbxo22, fbxo25, fbxo28, fbxo3, fbxo30b, fbxo32, fbxo44.1, fbxo45, fbxo5, fbxo9, fbxw4, fbxw5, fcer1gl, fcf1, fcho2, fdps, fdx1b, fem1b, fen1, fes, fgd1, fgf10b, fgf18b, fgf20b, fgf21, fgf24, fgf6a, fgfr1b, fhl2a, fignl1, fkbp10b, fkbp14, fkbp2, fkbp4, fkbp5, fkbp6, fkbp7, fkbp8, fkrp, flad1, flcn, flii, flt1, flvcr2a, fmr1, fn1a, fnbp1l, fnta, fosab, fosl2, foxd1, foxh1, foxi2, foxj1b, foxk1, FOXK2, foxm1, foxn1, foxn4, foxo3a, foxo3b, foxp1b, foxq1b, frem3, frmd6, frs2a, frs2b, frzb, fscn1a, fsd1, fstl1b, fth1a, ftr26, fubp1, fuca1.1, fundc1, fus, fut9b.1, fxn, fxr1, fxr2, fyna, fzd10, fzd3b, fzr1a, g3bp1, g3bp2a, gab1, gabrb2a (PMID 21786754)
- gad1b, gad2, gadd45ga, galk1, galnt2, galnt7, gapdhs, gar1, gart, gas1b, gatad2ab, gba2, gbgt1l1, gbp, gcat, gcc1, gclc, gclm, gcnt4a, gdf11, gdf6a, gdi2, gdpd3a, gemin4, gemin5, get3, get4, gfer, gfm1, gfod2, gfus.1, gga3a, ggh, ghdc, ghrhrl, gins2, gins3, git2b, gja12.1, gja1b, gjc4a.1, gjc4b, gla, glcci1a, gldc, gldn, gli1, glipr2l, glmna, glrx, glrx5, glt8d1, gltpa, glud1b, glyr1, gmcl1, gmds, gmfg, gmppab, gmppb, gmpr2, gna11a, gna11b, gna12a, gna13b, gnai1, gnai2b, gnai2a, gnaia, gnal, gnao1a, gnb1a, gnb1b, gnb1l, gnb3b, gng7, gnl1, gnl3l, gnptab, gnptg, golga1, golga5, golga7ba, golgb1, golim4a, GOLPH3, golph3l, golt1bb, gopc, gosr1, gosr2, got2a, got2b, gpat2, gpatch11, gpatch8, gpd1a, gpia, gpkow, gpr107, gpr137, gpr146, gpr157, gpr160, gpr161b, gpr183a, gpr19, gpr34a, gprc6a, gps1, gpsm2, gpsm2l, gpt2, gpx1a, gpx4a, gpx4b, grb10b, grb2b, grifin, grik1a, grinab, grk1a, grk6, grna.1, grsf1, grwd1, gspt1l, gsr, gstm.3, gtf2a1, gtf2b, gtf2e1, gtf2f1, gtf2h2, gtf2h5, gtf3aa, gtf3ab, gtf3c2, gtf3c5, gtpbp1, gtpbp10, gtpbp3, gtpbp4, gulp1a, gyg1a, gys1, gys2, h1-10, h2az2b, H3F3A (PMID 21786754)
- h3f3c, h3f3d, habp2, hadhab, hadhb, hars, dtd1, hat1, haus3, haus6, haus7, hbegfb, hccsb, hccsa.1, hcfc1a, hcfc2, hdac1, hdac3, hdac4, hdac8, hddc3, hdlbpa, hdr, heatr3, heatr5a, heca, hectd1, hel_dr3, hells, her5, herpud1, hexim1, hey2, hgs, hibadha, hibadhb, hic1, hic1l, hic2, hif1ab, hif1al, higd1a, hinfp, hint2, HIP1R, hira, zgc:123107, hlcs, hlfa, hm13, hmbsa, hmbsb, hmcn1, hmg20b, hmga1a, hmgb2b, hmgb3b, hmgcrb, hmgcs1, hmmr, hmx4, hnrnpa0b, hnrnpaba, hnrnpdl, hnrnph1, hnrnph1l, hnrnpl, hnrnpl2, hnrnpm, hnrnpr, hnrnpul1, hoga1, homer2, homer3b, hoxa11b, hoxa9b, hoxb8b, hoxc10a, hoxc13a, hoxc6b, hoxd13a, hp1bp3, hpca, hprt1, hprt1l, hps4, hps5, hpse2, hrasa, hs3st2, hs6st1a, hs6st2, hsd17b10, hsd17b12a, hsd17b12b, hsd17b4, hsd3b1, hsd3b7, hsdl1, hsdl2, hsf2, hsh2d, hsp90ab1, hspa13, hspa14, hspa4a, hspa8, hspa9, hspb1, hspb8, hspd1, htatsf1, htr5ab, htt, huwe1, hyal2b, hycc1, hyou1, ica1, ical1, icmt, ide, idh1, idh2, idh3a, idh3b, idh3g, ier5l, ifngr1, ifrd1, ifrd2, ift122, ift140, ift172, ift46, ift52, ift56, ift70, ift88, igbp1, igf2bp1, igf2bp3, igfbp3, ighv1-1, ik, ikbkg, il17a/f2, il17rd, il1b, il1rapl2 (PMID 21786754)
- il20ra, ildr1a, ildr1b, ilf2, ilf3b, illr1, hacl2, immp2l, immt, imp4, impdh2, ing1, ing5b, ing2, ing3, inpp5e, inpp5f, insig1, insig2, insm1a, insra, insrb, ints10, ints12, ints13, ints2, ints3, ints7, ints9, invs, ip6k2a, ipmkb, ipo8, ippk, iqcb1, iqgap2, ireb2, irf2b, irf2a, irf5, irx7, isg15, ist1, itfg2, itga5, itgav, itgb5, itm2ba, itm2cb, itpr3, itprip, ivd, ivns1abpb, jade1, jade3, jag1a, jag2b, jagn1b, jdp2b, josd2, jph1b, jph2, jun, jupa, kansl2, kars1, kat6a, katna1, katnal1, katnal2, kcmf1, kcnc2, kcnmb2a, kctd10, kctd13, kctd5a, kdelr2a, kdelr2b, kdelr3, kdm2ab, kdm4b, kdm5c, kdm6al, kdm6bb, kdrl, kdsr, keap1a, khdrbs1b, khsrp, kif11, kif13ba, kif14, kif1ab, kif20ba, kif23, kif6, kif7, kifbp, kin, kirrel1a, kiss1ra, klc1b, klf1, klf11b, klf2b, klf6a, klf7b, klhdc10, klhl12, klhl15, klhl18, klhl20, klhl21, klhl36, klhl8, kmt2ba, kmt2ca, kmt5aa, kmt5b, kmt5c, kpna2, kpna3, kpna4, kpnb1, ipo5, kptn, kri1, krr1, krt15, krt4, krt8, ktn1, l1cama, l1camb, l2hgdh, lamc1, lamp2, lamtor2, larp1b, larp4b, larp7, lars2, lasp1, lats1, lbr, lclat1, lcmt1, lcp1, lctla, ldb2a, ldha (PMID 21786754)
- ldhba, lemd3, leo1, letm1, lgalslb, lhfpl2a, lhfpl5b, lhpp, lhx1a, lhx5, lima1a, limk1a, limk2, lin37, lin52, lin7c, lin9, lingo1a, lingo1b, lipea, lipt1, llgl2, lman1, lman2, lman2lb, lmbrd2a, lmnb1, lmo2, lmo4a, lmo4b, LMOD1, lmx1a, lnpka, lnpep, loxl1, loxl3b, loxl5a, lpar1, lpcat4, lpgat1, lpin2, lrit2, irag2, lrp12, lrpap1, lrrc3, lrrc42, lrrc57, lrrc59, lrrc8aa, lsm1, lsm14ab, lsm7, lss, lta4h, ltv1, luc7l, ly75, lygl1, lypla1, lysmd3, lzic, mab21l2, macc1, maco1b, mad1l1, mad2l1, maea, maf1a, mafba, mafbb, mafgb, mafk, magi1b, magt1, mak, mak16, man1a1, manba, manf, map1b, map1lc3b, map2k6, map3k4, map3k7, map4k2, map4k5, mapk14a, mapk3, mapk4, mapk7, mapkapk2a, mapkapk5, mapre1a, marchf5l, marchf8, marcksb, mark3a, mars1, marveld2a, matr3l1.2, max, mbd3a, mbip, mboat1, mbtps1, mbtps2, mcat, mccc2, mcl1b, mcm10, mcm3ap, mcm3l, mcm4, mcm5, mcm6, mcmbp, mcoln2, mcrip1, mcrs1, mcts1, mcu, mdh1aa, mdh1b, mdm2, mdm4, me2, me3, med1, med10, med14, med16, med17, med18, med19b, med22, med23, med24, med25, med27, med31, med4, med6, med7, melk, men1, mespba, metap1d, metap2b, mettl14 (PMID 21786754)
- mettl21a, mettl27, mettl2a, mettl5, mettl8, mfap1, mffa, mfn1b, mfng, mfsd2aa, mfsd2ab, mfsd6a, mfsd6b, mfsd8, mgat1a, mgat1b, mgat2, MGAT3, mgat4a, mgat4b, mgst1.1, mgst2, mhc1zaa, mhc2a, mia3, mibp, mibp2, micall2a, micall2b, mid2, midn, mief1, mier1a, mindy1, mindy3, mink1, mios, mkks, mkln1, mknk1, mkrn2, mlec, mllt10, mllt3, mlx, mmaa, mmd, mmgt1, mmp11b, mmp13a.1, mmp14b, mmp24, mms22l, mmut, mnat1, mnd1, mnta, mob1bb, mob3a, mob4, mon1a, morc2, morc3a, morf4l1, morn4, mphosph6, mpnd, mpp1, mpp2b, mppe1, mpped2, mpv17l2, mpzl2b, mpzl3, mre11a, mrgbp, mrm1, mrpl12, mrpl13, mrpl15, mrpl16, mrpl17, mrpl19, mrpl23, mrpl24, mrpl3, mrpl37, mrpl38, mrpl39, mrpl40, mrpl45, mrpl46, mrpl47, mrpl48, mrps14, mrps15, mrps18b, mrps18c, mrps22, mrps27, mrps30, mrps34, mrps5, mrps6, msh2, msh6, MSI2, msi2b, msna, msrb1a, msrb2, msrb3, mst1, msx1b, mtap, mtch2, mterf3, mtf2, mtg1, mthfd1a, mthfd1b, mtif2, mtmr1b, mtmr2, mtmr6, mtmr7a, mtmr8, mtmr9, mtor, mtr, mtrr, mtus1a, mtx1a, mtx2, mus81, mvb12ba, mxb, mxc, mxra8b, mybbp1a, mybl1, mybl2b, mycb, mycbp2, mycla, myclb, myef2, myh10, myh9a, mylk2 (PMID 21786754)
- myo18ab, myo1b, myo1cb, myo1ha, myo6a, myof, n4bp1, n4bp2, naa10, naa15a, naa15b, naa40, naa50, nabp1a, naca, nadk2, nadka, nadkb, nadsyn1, nae1, nanos3, nap1l1, nap1l4a, nap1l4b, napab, napepld, ciao3, ncalda, ncam2b, ncapd3, ncapg2, ncaph, ncaph2, nccrp1, ncf2, ncf4, nucleolin, ncoa4, ncor1, ncor2, mt-nd2, mt-nd3, ndc1, ndc80, ndel1b, ndfip1l, ndnl2, ndor1, ndr2, ndufa10, ndufa8, ndufa9a, ndufaf1, ndufaf4, ndufb10, ndufb11, ndufb5, ndufb8, ndufb9, ndufs1, ndufs2, ndufs4, ndufs5, ndufs6, ndufs8a, ndufs8b, ndufv1, necab2, nedd1, nedd4a, nedd8, negr1, neil1, neil3, nek4, nek7, nelfb, nelfcd, nelfe, nenf, NEO1, neu3.1, neu4, neurl1aa, neurod2, neurog1, nf2a, nfat5a, nfe2l2a, nfia, nfil3-6, nfkb2, nfkbil1, nfs1, nfu1, nfya, nfyba, ngly1, nif3l1, nip7, nipa1, nipa2, nipal3, nipsnap2, nit1, nitr3d, nkap, nle1, nlk1, nmd3, nme7, nmt1a, nmt2, noc2l, noc3l, nol12, nol7, nol8, nol9, nolc1, nom1, nono, nop16, nop56, nop58, nos1apa, nosip, notch1a, notch3, nova2, NPDC1, npepl1, nploc4, npm1a, nppa, nprl2, nptna, nptx2b, nqo1, nr2c1, nr2e3, nr2f1b, nr2f6a, nr3c1, nr4a1, nr4a2a, nrarpa, nras, nrbf2b, nrp1a (PMID 21786754)
- nsa2, nsd2, nsdhl, nsfl1c, nsl1, nsmce1, nsmce4a, nsun2, nsun5, nt5c3a, nt5dc1, nt5dc2, nt5dc3, ntn4, ntrk1, nub1, nucb1, nucb2b, nucks1a, nudcd1, nudcd3, nudt17, nudt2, nudt21, nudt3b, nudt4b, nudt5, nup107, nup133, nup155, nup188, nup35, nup58, nup88, nup98, nus1, nusap1, nutf2, nutf2l, nxn, nxnl1, nxt2, oaz1a, oclnb, ocrl, odc1, ogfod1, ola1, OLFM3, olfml3b, onecut1, opa1, opa3, ophn1, opn1lw2, or30bt3, or42e2, or64c1, orc1, orc3, orc5, orc6, ormdl1, osbpl7, osbpl9, ostc, otofa, otol1a, otop2, otub1a, otud3, otud5b, otud7b, otx1, oxct1a, oxct1b, oxnad1, oxsr1b, p2rx3b, p4ha2, pa2g4a, pabpc1a, pabpc1l, pabpn1, pacc1, PACS1, pacsin1b, pacsin3, pafah1b1a, pafah1b1b, pafah1b2, pafah1b3, paics, paip1, pak1, pak2a, pak2b, pak4, palm1a, pals2a, pank1a, pank1b, pank4, papolg, papss1, paqr3a, pard3ab, parp1, parp12b, parpbp, parvb, patl1, pax1a, pax6a, paxip1, pbk, pbrm1l, pbx2, pbx4, pbxip1a, pbxip1b, pcbd1, pcbp2, pccb, pcdh12, pcdh1g26, pcdh2a1, pcdh2g20, pcf11, pcgf1, pcgf5b, pcgf6, pcmt1, pcmtd1, pcmtd2a, pcna, pcsk5b, pcsk7, pcyt1ab, pdap1b, pdcd10a, pdcd10b, pdcd11, pdcd4a, pdcd5, pdcd6, pdcd6ip, pdcd7, pdcl3, pde11a (PMID 21786754)
- pde12, pde6c, pdha1a, pdhb, pdia5, pdk1, pdk2b, pdlim1, pdlim2, pdlim3b, pdlim5a, pdlim7, pdpk1a, pdpk1b, pds5a, pds5b, pdss1, pdyn, pecr, pef1, peli1b, pelo, per1b, per2, per3, pex10, pex12, pex14, pex16, pex19, pex3, pex5, pex7, pfdn2, pfkfb1, pfkfb2a, PFKFB4, pfkfb4b, pfkma, pfn2a, pgam5, pgap2, pgd, pgk1, pglyrp5, pgm2l1, phactr4b, phax, phc2a, phex, phf10, phf14, phf20a, phf20l1, phf23a, phf5a, phf6, phgdh, phkg2, pho, pi4k2b, pi4kb, pias2, pias4a, pias4b, pibf1, PICALM, pif1, pigk, pigl, pigo, pigq, pigx, pih1d1, pik3c2a, pik3c3, pik3cd, pik3ip1, pik3r2, pin1, pinx1, pip4k2ca, pip5k1ab, pip5k1bb, pir, pitpnaa, pitpnb, pitpnbl, pitrm1, piwil1, pja2, pkma, pknox1.1, pla2g15, plaa, plagx, plbd1a, plcd1b, plcg2, plek, plek2, plekha1a, plekha3, plekhf2, plekhg5a, plekhh1, plk1, plk2b, plk4, plod3, plpbp, PLPP2, plpp5, plppr3a, plrdgb, pls1, plscr3b, pltp, plxnb2a.1, pmelb, pmm2, pmp22b, pmpca, pms1, pms2, pno1, pnpla8, pnrc2, poc1b, poc5, podxl, pofut1, pofut2, poglut2, pola2, pold1, pold2, pold3, pole2, pole3, poll, poln, polr1a, polr1e, polr1f, polr1h, polr2d, polr2i, polr2j, polr3e (PMID 21786754)
- pomgnt1, pomt1, pomt2, pop4, pop5, popdc2, pora, pou2f1b, pou5f3, ppa1b, ppan, pparda, ppardb, ppat, ppcdc, ppcs, pphln1, ppiaa, ppiab, ppifa, ppifb, ppig, ppih, ppil2, ppm1bb, ppm1aa, ppm1ab, ppm1da, ppm1db, ppm1lb, ppox, ppp1cbl, ppp1cc, ppp1r11, ppp1r12c, PPP1R13B, ppp1r14aa, ppp1r14ab, ppp1r37, ppp1r3b, ppp1r3da, ppp1r7, ppp2cb, ppp2r1ba, ppp2r1bb, ppp2r3b, ppp2r5ea, ppp3cca, ppp3r1a, ppp3r1b, ppp4cb, ppp4r1, ppp4r2a, ppp4r2b, ppp6r3, ppt1, ppwd1, pqbp1, prc1b, prdm11, prdm5, prdm9, prdx1, prelid1a, prelid3b, prickle1a, prickle2b, prim1, prkaa1, prkab1b, prkacaa, prkacab, prkacbb, prkag3a, prkar1b, prkar2aa, prkcbp1l, PRKCD, prkci, prkcq, prkd3, prkra, prkrip1, prmt1, pros1, prpf18, prpf19, prpf3, prpf31, prpf38a, prpf38b, prpf39, prpf4, prpf40a, prpf4bb, prpf6, prpf8, prps1a, prpsap2, PRR5, prrc1, prrg4, prrx1a, prtfdc1b, psen2, psip1a, psma1, psma2b, psma3, psma4, psma5, psma8, psmb4, psmc1a, psmc1b, psmc2, psmc3ip, psmc6, psmd1, psmd10, psmd11a, psmd13, psmd14, psmd2, psmd4a, psmd4b, psmd7, psmd8, psme3, psme3ip1, psmf1, psmg2, pspc1, ptar1, ptbp1b, ptbp2b, ptcd3, ptdss1a, ptenb, pter, ptgdsb.1, ptger2a, ptges3a, ptges3b, ptges2, ptgis, ptgs1, pth2, ptk2ab, ptk2bb (PMID 21786754)
- ptmaa, ptmab, ptn, ptp4a1, ptp4a3a, ptpa, ptpmt1, ptpn1, ptpn11a, ptpn11b, ptpn12, ptpn13, ptpn2b, ptpn4a, ptpn4b, ptpreb, PTPRF, ptprfb, ptprt, ptprub, ptrh1, puf60a, puf60b, pum2, pum3, PURA, purbb, pus7, pus7l, pvrl2l, pwp1, pwp2h, pxk, pygb, pym1, qars1, qkia, rab11al, rab11bb, rab12, rab13, rab18a, rab18b, rab1ab, rab1ba, rab1bb, rab20, rab22a, rab24, rab32a, RAB35, rab3aa, rab3da, rab3gap2, rab3ip, rab5ab, rab5c, rab5if, rab8b, rab9a, rabac1, rabep1, rabggta, rabggtb, rabif, rabl3, rac1l, rac2, rad17, rad18, rad21a, rad50, rad51, rad51ap1, rad52, rad54l, raf1a, ralaa, ralgps1, ranbp1, ranbp3a, rap1aa, rap1b, rap2c, rapgef1b, rapgef2b, raraa, rarga, rargb, rasa1b, rasal2, rasl11a, rassf1, rassf8b, rb1, rbbp4, rbbp5, rbbp9, rbfox1l, rbl1, rbm12, rbm19, rbm22, rbm28, rbm38, rbm39a, rbm39b, rbm41, rbm4.2, rbm4.3, rbm46, rbm48, rbm5, rbm8a, rbp7b, rbpjb, rbpms2b, rc3h2, rcan3, rcbtb1, rcc1, rcc2, rchy1, rcl1, rcn1, rcor1, rcor2, rcvrn2, rd3, rdh1, rdh14a, rdh14b, recql5, reep2, reep3b, reep5, rel, rer1, rexo1, rfc1, rfc2, rfc5, rfng, rfx2, rfx7a, rgp1, rgs2, rgs20, rgs4, rgs7bpa (PMID 21786754)
- rhoac, rhocb, rhogb, rhogc, rhot1a, rhot2, ric8a, ric8b, rif1, rilpl1, rimkla, riok1, riok2, riox2, ripor2, rlbp1b, rmnd1, rmnd5b, rnaseh1, rnaseh2a, rnaseka, rnasekb, rnasel2, rnd1a, rnd3a, rnf113a, rnf115a, rnf128a, rnf141, rnf144ab, rnf145b, rnf168, rnf170, rnf181, rnf2, rnf217, rnf220a, rnf25, rnf34a, rnf41, rnf7, rnmt, rnpc3, rnpep, rnps1, ro60, rock2b, rom1a, rorb, rpa1, rpa3, rpap2, rpf1, rpia, rpl17, rpl18, rpl22l1, rpl23, rpl27, rpl30, rpl34, rpl35, rpl38, rpl7l1, rplp2b, rpn1, rpp14, rpp21, rpp38, rpp40, rprd1b, rps11, rps12, rps15, rps18, rps21, rps29, rps3a, rps6ka1, rps6ka2, rps6ka3a, rps6kal, rps8a, rps9, rpusd1, rraga, rras, rrm1, rrm2b, rrp12, rrp15, rrp9, rrs1, rsl24d1, rsph14, rspo1, rsrc2, rtca, rtf1, rtn4b, rufy3, runx3, ruvbl1, rax, rxrba, rxrgb, rybpa, rybpb, s100a10a, s100u, S1PR3, sae1, safb, sall4, samd13, samm50, samsn1a, sap130a, sap18, sap30bp, sap30l, sardh, sars1, sars2, sart3, sass6, sat1b, sav1, scaf11, scamp2l, scarb2a, sccpdhb, scg2b, scinlb, sclt1, scn5lab, scnm1, scoca, scp2b, scpep1, scrib, scyl3, sdad1, sdc4, sdf4, sdha, sdhaf2, sdhaf3, sdhc, sdhdb (PMID 21786754)
- sdr16c5a, sec11a, sec22bb, sec23a, sec23b, sec23ip, sec24d, sec31a, sec61a1b, sec62, sec63, seh1l, sel1l, selenoh, selenon, selenoo1, selenop2, selenot1a, selenot1b, selenot2, selenou1a, SEMA4G, sema6d, senp3a, senp3b, senp5, senp7b, sephs1, sephs3, septin2, septin5a, septin8a, septin9a, serac1, serbp1a, sergef, serinc2, serinc5, sesn2, sesn3, sestd1, seta, setb, setd2, setd4, setdb1a, setdb1b, setmar, setx, sf1, sf3a1, sf3a2, sf3b1, sf3b3, sf3b4, sfpq, sfr1, sft2d3, sfxn3, sgce, sgk1, sgk3, sgms2a, sgpl1, sgta, sh2d5, sh3bgr, sh3bgrl3, sh3bp4, sh3bp4a, sh3bp5b, sh3bp5la, sh3d19, sh3gl1a, sh3gl1b, sh3gl3b, sh3glb2b, sh3yl1, shcbp1, shdb, shmt1, shq1, siah2l, sidt2, sigmar1, sim1a, sin3aa, sin3b, sinhcafl, sinup, sirt1, sirt3, sirt6, six2a, six7, ska1, ska2, skib, skic2, skic8, skp2, sla2b, slain2, slbp, slc11a2, slc12a2, slc15a4, slc16a7, slc16a9a, slc17a5, slc17a9b, slc18b1, slc19a1, slc20a1b, slc24a4a, slc25a1a, slc25a10b, slc25a11, slc25a12, slc25a14, slc25a25a, slc25a25b, slc25a26, slc25a28, slc25a32b, slc25a33, slc25a36a, slc25a37, slc25a39, slc25a3a, slc25a3b, slc25a40, slc25a44b, slc25a46, slc26a2, slc26a5, slc27a2a, slc2a15b, slc30a4, slc30a5, slc30a6, slc30a7, slc30a9, slc35b3, slc35c1, slc35d1a, slc35d1b, slc35e3, slc35e4, slc35f2 (PMID 21786754)
- slc37a2, slc38a2, slc38a6, slc38a7, slc39a1, slc39a3, slc39a7, slc39a9, slc40a1, slc43a1a, slc43a3b, slc45a3, slc47a1, slc48a1a, slc48a1b, slc49a4, slc4a2b, slc4a8, slc5a9, slc60a1a, slc6a13, slc6a3, slc6a5, slc6a6b, slc71a1-2, slc7a4, slc7a6os, slc7a7, slc9a3.1, slc9a6a, slc9a7, slc9a8, slka, slmapb, sltm, slu7, smad1, smad2, smad3a, SMAD4, smad5, smarca4a, smarca5, smarcad1a, smarcb1b, smarcc1a, smarcc1b, smarcd1, smarce1, smc1a, smc1al, smc2, smc3, smc4, smcr8a, smcr8b, ppp4r3a, rexo2, smn1, smpd4, smpdl3a, smurf1, smyd2a, smyd2b, smyd4, smyd5, smyhc1, snai1a, snai2, snap29, snapc1a, snapc1b, snapc3, snapc4, snapin, snd1, snf8, snip1, snn, snrka, snrnp27, snrnp40, snrnp48, snrpa, snrpc, snrpd3l, snrpf, snupn, snw1, snx1a, snx11, snx12, snx13, snx18a, snx2, snx27a, snx3, snx30, snx4, snx5, snx6, snx8a, snx9b, socs3b, socs5a, socs6b, sod2, sostdc1a, soul4, sox11a, sox11b, sox3, sox4a, sox9b, sp2, spag7, spast, spata2l, spata6, spc24, spcs1, spcs2, spcs3, specc1la, spg21, spon1b, spop, spopla, spp1, sppl2b, sppl3, sprb, spry4, spryd3, spryd7b, spsb4a, sptlc1, sptlc2a, sptlc3, sptssa, sra1, src, srd5a1, srd5a2b, srfb, srp19, srp54, srp68, srpk1a, srpra (PMID 21786754)
- srrt, srsf11, srsf1b, srsf4, srsf6a, srsf6b, srsf7b, srsf9, ss18, ssb, ssh1a, ssna1, ssr1, ssr2, ssx2ipa, st13, st14a, st14b, st3gal1, st3gal3a, st3gal3b, st3gal5, st3gal8, st6gal1, st6gal2a, st6gal2b, st6galnac2, st6galnac5b, st7l, st8sia7.1, stam, stambpb, stard10, stard3nl, stat3, stat4, stat5b, stau1, stil, stim1a, stimate, stk11, stk17a, stk17b, stk24b, stk25b, stk38a, stk38l, stn1, stom, stra6, strada, strap, strbp, strn3, stt3b, stx12, stx16, stx3b, stx5a, stx8, stxbp2, styx, sub1b, sucla2, suds3, sufu, sugt1, sulf1, sult1st4, sult3st1, sumf1, sumf2, SUMO2, sumo3a, supt16h, supt4h1, supt6h, supt7l, supv3l1, surf6, suv39h1b, SUZ12, suz12b, svila, svopl, vamp7, sycp1, syf2, syncrip, syncripl, syngr2b, syngr3a, synm, sypb, sypl2a, syt13, syt1a, SYTL2, syvn1, t2gtl56, tab3, tacc3, tada2a, tada2b, taf1, taf12, taf1b, taf2, taf5, taf5l, taf7, taf8, tafazzin, tagln2, tango6, tank, tapt1b, TARDBP, tardbpa, tars1, tas1r2.2, tat, tatdn3, tax1bp3, tbc1d10b, tbc1d15, tbc1d17, tbc1d20, tbc1d25, tbc1d31, tbc1d5, tbc1d7, tbca, tbccd1, tbce, tbl1xr1a, tbl3, tbpl1, tbpl2, tbx2b, tbx4, tcea1, tcerg1a, tcf12, tcf7l1b, tchp, tcp11l1, tdgf1, tdh, tdp2b (PMID 21786754)
- tdrd5, tdrd6a, tdrd7a, tecra, tecrb, telo2, tent2, tent5c, terf1, tes, tescb, tex10, tex9, tfa, tfap2c, tfb1m, tfb2m, tfcp2, tfcp2l1, tfdp1a, tfdp1b, tfg, tfip11, tfr1a, tfr1b, tgfb1a, tgfbi, tgfbr1a, tgfbr2b, tgfbrap1, tgif1, thap12a, thap12b, thap3, thap7, thbs3a, thbs3b, thoc1, thoc2, thoc3, thoc5, thoc6, thoc7, thop1, thraa, thrap3b, thumpd3, thyn1, tia1, ticam1, timm10, timm10b, timm13, timm17a, TIMM23, timm44, timm50, tiparp, tipin, tiprl, tjp2a, tjp2b, tjp3, tk1, tk2, tktb, tlcd4b, tle2a, tle3a, tle3b, tlk1b, tlk2, tln1, TLN2, tm2d1, tm2d3, tm7sf2, tm9sf1, tm9sf4, tmbim1a, tmbim4, tmco1, tmed10, tmed1a, tmed2, tmed3, tmed5, tmed7, tmed9, tmem106a, tmem106bb, tmem107, tmem11, tmem110l, tmem115, tmem135, tmem144b, tmem147, tmem150aa, tmem161a, tmem161b, tmem165, tmem170a, tmem18, tmem181, tmem198ab, tmem205, tmem229b, tmem238a, tmem242, tmem38b, tmem39b, tmem41aa, tmem41b, tmem44, tmem51a, tmem51b, tmem53, tmem59, tmem64, tmem68, tmem70, tmem86b, tmf1, tmpob, tmprss4b, tmtc4, tmub1, tmx2b, tnfaip1, tnfrsf18, tnfsf10, tnfsf10l, tnfsf10l3, tnfsf10l4, tnika, tnip1, tnk1, tnni1b, tnni2b.2, tnrc6a, tns1b, tob1a, tob1b, tollip, tomm34, tomm40, tomm7, top1mt, top2a (PMID 21786754)
- top3a, tor2a, tp53, tp53bp2a, tp53inp1, tpbg, tpd52, tpd52l1, tpd52l2a, tpd52l2b, tph1b, tpi1a, tpi1b, tprg1, tpst1l, tpt1, tpte, tra2a, trabd, trac, tradd, traf4a, traf7, traip, tram1, tram2, trappc11, trappc4, trappc6b, triap1, trib3, trim108, trim23, trim24, trim33, trim35-39, trim35-40, trim36, trim47, trim54, trim55b, trim62.1, trim8b, trim9, trip13, trip4, trit1, trmt11, trmt13, trmt5, trmt6, trmt61a, TRNAU1AP, trnau1apb, trpc4apa, trpc4apb, trpc5a, trpm7, trpn1, trpv4, trub1, tsc2, tsc22d1, tsc22d2, tsen54, tsg101a, tshz1, tspan18b, tspan31, tspan7, tspo, tsr1, ttc1, ttc32, ttc36, ttk, ttll11, ttll12, ttll4, ttll7, ttyh2l, tube1, tubg1, tubgcp2, tubgcp3, tubgcp4, tubgcp5, tusc2a, tusc2b, tut1, txlna, txndc17, txndc9, txnrd3, tyw1, tyw3, tyw5, u2af2b, u2surp, uap1, uap1l1, uba1, uba3, uba52, ubac1, ubald1b, ubap1, ubap2l, ube2d1b, ube2d2, ube2d3, ube2d4, ube2h, ube2ia, ube2j2, ube2ka, ube2l3a, ube2l3b, ube2na, ube2nb, ube2q1, ube2q2, ube2t, ube2v2, UBE2W, ube2wb, ube3c, ubfd1, ubiad1, ubl3b, ubl7b, ublcp1, ubqln4, ubr4, ubr5, ubr7, ubtfl, ubxn7, uchl1, uchl3, uck1, uck2b, ucp1, ufc1, ufl1, ufsp2, ugdh, uggt2, ugt5c2, ugt5c3 (PMID 21786754)
